SNR8 (SGD:S000006497)
Organism: Saccharomyces cerevisiae S288C
Type: Gene Ontology causal activity model

Annotated activities:
- SNR8 has RNA binding; input RDN18-2 [PMID 3327689]
- SNR8 has RNA binding; input RDN18-1 [PMID 3327689]
- SNR8 has RNA binding [PMID 3327689]
- SNR8 acts in rRNA pseudouridine synthesis [PMID 9160748]
- SNR8 has rRNA pseudouridylation guide activity [PMID 9160748]
Other statements:
- SNR8 (located in nucleolus) [PMID 9160748]
- SNR8 (part of box H/ACA snoRNP complex) [PMID 15923376]